SYNJ2BP (Homo sapiens): relations recorded in Comparative Toxicogenomics Database
Pathway Commons computed the links between genes from records about chemicals. Many just mean that two genes share a chemical or a treatment in the cited papers.

SYNJ2BP has its state changed by ABCC1 [PMID 12018890, 23052202, 26598702]; AQP9 [PMID 15336539, 16968895, 19100828, 23563754, 25953102, 26598702]; CSF3 [PMID 22940758, 26598702]; SLC2A1 [PMID 17064664, 26598702].
SYNJ2BP is affected by Arsenic Trioxide [PMID 26598702]; CGP 52608 [PMID 28238834]; N(alpha)-methyl-L-tryptophan [PMID 31054353]; atrazine [PMID 22378314, 25929836]; benzo[a]pyrene diol epoxide I [PMID 20018196]; bisphenol A [PMID 31601247]; coumestrol [PMID 19167446]; cyclosporin A [PMID 20106945, 25562108]; ethyl methanesulfonate [PMID 23649840]; fulvestrant [PMID 31601247]; methylmercury chloride [PMID 28001369]; paracetamol [PMID 21420995]; perfluorooctanoic acid [PMID 26879310]; temozolomide [PMID 31758290]; thimerosal [PMID 27188386]; tunicamycin [PMID 22378314]; valproic acid [PMID 25979313].
SYNJ2BP is in a complex with RORA.